MNXR167577: reaction in the MetaNetX namespace

Reaction: NADH + 3-oxododecanedioyl-CoA + H(+) = (3S)-hydroxydodecanedioyl-CoA + NAD(+)
Mass and charge balanced.
Compounds:
- NADH (MNXM10; chebi:57945), C21H27N7O14P2, charge -2, SMILES NC(=O)C1=CN([C@@H]2O[C@H](COP(=O)([O-])OP(=O)([O-])OC[C@H]3O[C@@H](N4C=NC5=C4N=CN=C5N)[C@H](O)[C@@H]3O)[C@@H](O)[C@H]2O)C=CC1
- 3-oxododecanedioyl-CoA (MNXM146106; chebi:76346), C33H49N7O20P3S, charge -5, SMILES CC(C)(COP(=O)([O-])OP(=O)([O-])OC[C@H]1O[C@@H](N2C=NC3=C2N=CN=C3N)[C@H](O)[C@@H]1OP(=O)([O-])[O-])[C@@H](O)C(=O)NCCC(=O)NCCSC(=O)CC(=O)CCCCCCCCC(=O)[O-]
- H(+) (MNXM1; mnx:PROTON), H, charge 1, SMILES [H+]
- (3S)-hydroxydodecanedioyl-CoA (MNXM146015; chebi:76342), C33H51N7O20P3S, charge -5, SMILES CC(C)(COP(=O)([O-])OP(=O)([O-])OC[C@H]1O[C@@H](N2C=NC3=C2N=CN=C3N)[C@H](O)[C@@H]1OP(=O)([O-])[O-])[C@@H](O)C(=O)NCCC(=O)NCCSC(=O)C[C@@H](O)CCCCCCCCC(=O)[O-]
- NAD(+) (MNXM8; chebi:57540), C21H26N7O14P2, charge -1, SMILES NC(=O)C1=CC=C[N+]([C@@H]2O[C@H](COP(=O)([O-])OP(=O)([O-])OC[C@H]3O[C@@H](N4C=NC5=C4N=CN=C5N)[C@H](O)[C@@H]3O)[C@@H](O)[C@H]2O)=C1

The same reaction in each source database:
- Rhea 39079: (3S)-hydroxydodecanedioyl-CoA + NAD(+) = 3-oxododecanedioyl-CoA + NADH + H(+)
